# ESCRT II complex
Organism: Saccharomyces cerevisiae S288C
Source: CYC2008 curated catalogue

Subunits:
SNF8
VPS25
VPS36

Method: Co-purification
References: PMID 12194858